RHEA:60860: a 5'-end (N(7)-methyl 5'-triphosphoguanosine)-adenosine in mRNA + S-adenosyl-L-methionine = a 5'-end (N(7)-methyl 5'-triphosphoguanosine)-(2'-O-methyl-adenosine) in mRNA + S-adenosyl-L-homocysteine + H(+)

Left side:
- a 5'-end (N(7)-methyl 5'-triphosphoguanosine)-adenosine in mRNA: GENERIC:15682; reactive part a 5'-end (N(7)-methyl 5'-triphospho-guanosine)-adenosine residue (CHEBI:143974)
- S-adenosyl-L-methionine [S-adenosyl-L-methionine zwitterion]: CHEBI:59789; formula C15H23N6O5S, charge 1; SMILES C[S+](CC[C@H]([NH3+])C(=O)[O-])C[C@H]1O[C@@H](n2cnc3c(N)ncnc32)[C@H](O)[C@@H]1O
Right side:
- a 5'-end (N(7)-methyl 5'-triphosphoguanosine)-(2'-O-methyl-adenosine) in mRNA: GENERIC:15684; reactive part a 5'-end (N(7)-methyl 5'-triphospho-guanosine)-(2'-O-methyl-adenosine) residue (CHEBI:143976)
- S-adenosyl-L-homocysteine [S-adenosyl-L-homocysteine zwitterion]: CHEBI:57856; formula C14H20N6O5S, charge 0; SMILES Nc1ncnc2c1ncn2[C@@H]1O[C@H](CSCC[C@H]([NH3+])C(=O)[O-])[C@@H](O)[C@H]1O
- H(+) [hydron]: CHEBI:15378; formula H, charge 1; SMILES [H+]
Reaction SMILES (left to right): *O[C@H]1[C@@H](O)[C@H](N2C=NC3=C2N=CN=C3N)O[C@@H]1COP(=O)([O-])OP(=O)([O-])OP(=O)([O-])OC[C@H]1O[C@@H](N2C=[N+](C)C3=C2N=C(N)NC3=O)[C@H](O)[C@@H]1O.C[S+](CC[C@H]([NH3+])C(=O)[O-])C[C@H]1O[C@@H](N2C=NC3=C2N=CN=C3N)[C@H](O)[C@@H]1O>>*O[C@H]1[C@@H](OC)[C@H](N2C=NC3=C2N=CN=C3N)O[C@@H]1COP(=O)([O-])OP(=O)([O-])OP(=O)([O-])OC[C@H]1O[C@@H](N2C=[N+](C)C3=C2N=C(N)NC3=O)[C@H](O)[C@@H]1O.NC1=NC=NC2=C1N=CN2[C@@H]1O[C@H](CSCC[C@H]([NH3+])C(=O)[O-])[C@@H](O)[C@H]1O.[H+]
Status: approved, chemically balanced.
Gene Ontology function: GO:0004483 methyltransferase cap1 activity
Specific form of: a 5'-end (N(7)-methyl 5'-triphosphoguanosine)-(purine-ribonucleoside) in mRNA + S-adenosyl-L-methionine = a 5'-end (N(7)-methyl 5'-triphosphoguanosine)-(2'-O-methyl-purine-ribonucleoside) in mRNA + S-adenosyl-L-homocysteine + H(+) (RHEA:19617)

Literature: PMID:701282, PMID:1058472, PMID:21310715, PMID:833934, PMID:17606627, PMID:701281, PMID:12610118, PMID:629955
